Organism: Homo sapiens
Source: PhosphoSitePlus regulatory sites

Modified sites with a known effect (2):
- S320 phosphorylation: GEGGRFFsPKEKDSP | function: molecular association, regulation; intracellular localization | process: cell cycle regulation; transcription, induced | other binding: DNA (disrupted) | PMID 30589568
- S326 phosphorylation: FSPKEKDsPHMQDPN | function: intracellular localization | process: cell cycle regulation; transcription, induced | PMID 30589568

Protein: NFYA (nuclear transcription factor Y subunit alpha)
Protein type: DNA-binding; Transcription factor
UniProt: P23511
